Automatic matches of the figure's words to Homo sapiens gene names (unchecked): DMRT1, SLC11A2, CHMP2B, GMFB, FTH1, TFRC, SLC40A1, WNT1, WNT2, WNT2B, WNT3, WNT3A, WNT4, WNT6, WNT7A, WNT7B, WNT8A, WNT8B, WNT9A, WNT9B, WNT10A, WNT10B, WNT11, WNT16, WNT5A, WNT5B, SMG1

Caption: Schematic diagram of results summarized in this paper. The use of 0.2 T–0.4 T SMF (MMF) improved the bone quality of HLU reloading mice by affecting bone metabolism and iron metabolism. Through study of the osteogenic and adipogenic differentiation of primary BMSCs, it was proved that MMF promoted osteogenic differentiation and activated the Wnt/β-catenin signaling pathway, inhibiting adipogenic differentiation. Upward arrows represent an increase; downward arrows represent a decrease. All the colors have no real meaning, just for beauty
Paper: A 0.2 T–0.4 T Static Magnetic Field Improves the Bone Quality of Mice Subjected to Hindlimb Unloading and Reloading Through the Dual Regulation of BMSCs via Iron Metabolism. Jianping Wang, et al. Int J Mol Sci. 2024 Dec;25(23). PMC11642155, F7
Pathway figure: Results summarized in this paper
